methionine sulfoxide reductase heme-binding subunit
KEGG ortholog K17247
Symbol: msrQ

[Pathways]
Two-component system (map02020)

[Functional classification]
KEGG Orthology (KO) > Not Included in Pathway or Brite > Unclassified: genetic information processing > Protein processing

[Genes in model organisms]
Escherichia coli K-12 MG1655: msrQ
Pseudomonas aeruginosa PAO1: PA4691

[Cross-references]
COG: COG2717

[References]
Brokx SJ et al. Characterization of an Escherichia coli sulfite oxidase homologue reveals the role of a conserved active site cysteine in assembly and function. Biochemistry 44:10339-48 (2005) doi:10.1021/bi050621a
Gennaris A et al. Repairing oxidized proteins in the bacterial envelope using respiratory chain electrons. Nature 528:409-12 (2015) doi:10.1038/nature15764
